Cld1p (UniProt N1P9W4) (part 2 of 13)

Organism: Saccharomyces cerevisiae S288C

Reactions
CL(16:1(11Z)/16:1(11Z)/20:0/20:1(11Z)) => 1-MLCL(0:0/16:0/16:0/16:0)
CL(16:1(11Z)/16:1(11Z)/20:0/20:1(13Z)) => 1-MLCL(0:0/16:0/16:0/16:0)
CL(16:1(11Z)/16:1(9Z)/16:1(11Z)/16:1(11Z)) => 1-MLCL(0:0/16:0/16:0/16:0)
CL(16:1(11Z)/16:1(9Z)/16:1(11Z)/16:1(9Z)) => 1-MLCL(0:0/16:0/16:0/16:0)
CL(16:1(11Z)/16:1(9Z)/16:1(11Z)/18:0) => 1-MLCL(0:0/16:0/16:0/16:0)
CL(16:1(11Z)/16:1(9Z)/16:1(11Z)/18:1(11Z)) => 1-MLCL(0:0/16:0/16:0/16:0)
CL(16:1(11Z)/16:1(9Z)/16:1(11Z)/18:1(9Z)) => 1-MLCL(0:0/16:0/16:0/16:0)
CL(16:1(11Z)/16:1(9Z)/16:1(11Z)/20:0) => 1-MLCL(0:0/16:0/16:0/16:0)
CL(16:1(11Z)/16:1(9Z)/16:1(11Z)/20:1(11Z)) => 1-MLCL(0:0/16:0/16:0/16:0)
CL(16:1(11Z)/16:1(9Z)/16:1(11Z)/20:1(13Z)) => 1-MLCL(0:0/16:0/16:0/16:0)
CL(16:1(11Z)/16:1(9Z)/16:1(11Z)/22:0) => 1-MLCL(0:0/16:0/16:0/16:0)
CL(16:1(11Z)/16:1(9Z)/16:1(11Z)/22:1(11Z)) => 1-MLCL(0:0/16:0/16:0/16:0)
CL(16:1(11Z)/16:1(9Z)/16:1(11Z)/22:1(9Z)) => 1-MLCL(0:0/16:0/16:0/16:0)
CL(16:1(11Z)/16:1(9Z)/16:1(11Z)/24:0) => 1-MLCL(0:0/16:0/16:0/16:0)
CL(16:1(11Z)/16:1(9Z)/16:1(11Z)/24:1(11Z)) => 1-MLCL(0:0/16:0/16:0/16:0)
CL(16:1(11Z)/16:1(9Z)/16:1(11Z)/24:1(9Z)) => 1-MLCL(0:0/16:0/16:0/16:0)
CL(16:1(11Z)/16:1(9Z)/16:1(9Z)/16:1(11Z)) => 1-MLCL(0:0/16:0/16:0/16:0)
CL(16:1(11Z)/16:1(9Z)/16:1(9Z)/16:1(9Z)) => 1-MLCL(0:0/16:0/16:0/16:0)
CL(16:1(11Z)/16:1(9Z)/16:1(9Z)/18:0) => 1-MLCL(0:0/16:0/16:0/16:0)
CL(16:1(11Z)/16:1(9Z)/16:1(9Z)/18:1(11Z)) => 1-MLCL(0:0/16:0/16:0/16:0)
CL(16:1(11Z)/16:1(9Z)/16:1(9Z)/18:1(9Z)) => 1-MLCL(0:0/16:0/16:0/16:0)
CL(16:1(11Z)/16:1(9Z)/16:1(9Z)/20:0) => 1-MLCL(0:0/16:0/16:0/16:0)
CL(16:1(11Z)/16:1(9Z)/16:1(9Z)/20:1(11Z)) => 1-MLCL(0:0/16:0/16:0/16:0)
CL(16:1(11Z)/16:1(9Z)/16:1(9Z)/20:1(13Z)) => 1-MLCL(0:0/16:0/16:0/16:0)
CL(16:1(11Z)/16:1(9Z)/16:1(9Z)/22:0) => 1-MLCL(0:0/16:0/16:0/16:0)
CL(16:1(11Z)/16:1(9Z)/16:1(9Z)/22:1(11Z)) => 1-MLCL(0:0/16:0/16:0/16:0)
CL(16:1(11Z)/16:1(9Z)/16:1(9Z)/22:1(9Z)) => 1-MLCL(0:0/16:0/16:0/16:0)
CL(16:1(11Z)/16:1(9Z)/16:1(9Z)/24:0) => 1-MLCL(0:0/16:0/16:0/16:0)
CL(16:1(11Z)/16:1(9Z)/16:1(9Z)/24:1(11Z)) => 1-MLCL(0:0/16:0/16:0/16:0)
CL(16:1(11Z)/16:1(9Z)/16:1(9Z)/24:1(9Z)) => 1-MLCL(0:0/16:0/16:0/16:0)
CL(16:1(11Z)/16:1(9Z)/18:0/18:1(11Z)) => 1-MLCL(0:0/16:0/16:0/16:0)
CL(16:1(11Z)/16:1(9Z)/18:0/18:1(9Z)) => 1-MLCL(0:0/16:0/16:0/16:0)
CL(16:1(11Z)/16:1(9Z)/18:0/20:0) => 1-MLCL(0:0/16:0/16:0/16:0)
CL(16:1(11Z)/16:1(9Z)/18:0/20:1(11Z)) => 1-MLCL(0:0/16:0/16:0/16:0)
CL(16:1(11Z)/16:1(9Z)/18:0/20:1(13Z)) => 1-MLCL(0:0/16:0/16:0/16:0)
CL(16:1(11Z)/16:1(9Z)/18:0/22:0) => 1-MLCL(0:0/16:0/16:0/16:0)
CL(16:1(11Z)/16:1(9Z)/18:0/22:1(11Z)) => 1-MLCL(0:0/16:0/16:0/16:0)
CL(16:1(11Z)/16:1(9Z)/18:0/22:1(9Z)) => 1-MLCL(0:0/16:0/16:0/16:0)
CL(16:1(11Z)/16:1(9Z)/18:1(11Z)/20:0) => 1-MLCL(0:0/16:0/16:0/16:0)
CL(16:1(11Z)/16:1(9Z)/18:1(11Z)/20:1(11Z)) => 1-MLCL(0:0/16:0/16:0/16:0)
CL(16:1(11Z)/16:1(9Z)/18:1(11Z)/20:1(13Z)) => 1-MLCL(0:0/16:0/16:0/16:0)
CL(16:1(11Z)/16:1(9Z)/18:1(11Z)/22:0) => 1-MLCL(0:0/16:0/16:0/16:0)
CL(16:1(11Z)/16:1(9Z)/18:1(11Z)/22:1(11Z)) => 1-MLCL(0:0/16:0/16:0/16:0)
CL(16:1(11Z)/16:1(9Z)/18:1(11Z)/22:1(9Z)) => 1-MLCL(0:0/16:0/16:0/16:0)
CL(16:1(11Z)/16:1(9Z)/18:1(9Z)/20:0) => 1-MLCL(0:0/16:0/16:0/16:0)
CL(16:1(11Z)/16:1(9Z)/18:1(9Z)/20:1(11Z)) => 1-MLCL(0:0/16:0/16:0/16:0)
CL(16:1(11Z)/16:1(9Z)/18:1(9Z)/20:1(13Z)) => 1-MLCL(0:0/16:0/16:0/16:0)
CL(16:1(11Z)/16:1(9Z)/18:1(9Z)/22:0) => 1-MLCL(0:0/16:0/16:0/16:0)
CL(16:1(11Z)/16:1(9Z)/18:1(9Z)/22:1(11Z)) => 1-MLCL(0:0/16:0/16:0/16:0)
CL(16:1(11Z)/16:1(9Z)/18:1(9Z)/22:1(9Z)) => 1-MLCL(0:0/16:0/16:0/16:0)
CL(16:1(11Z)/16:1(9Z)/20:0/20:1(11Z)) => 1-MLCL(0:0/16:0/16:0/16:0)
CL(16:1(11Z)/16:1(9Z)/20:0/20:1(13Z)) => 1-MLCL(0:0/16:0/16:0/16:0)
CL(16:1(11Z)/18:0/16:1(11Z)/18:0) => 1-MLCL(0:0/16:0/16:0/16:0)
CL(16:1(11Z)/18:0/16:1(9Z)/18:0) => 1-MLCL(0:0/16:0/16:0/16:0)
CL(16:1(11Z)/18:0/18:0/18:0) => 1-MLCL(0:0/18:0/18:0/18:0)
CL(16:1(11Z)/18:0/18:0/18:1(11Z)) => 1-MLCL(0:0/16:0/16:0/16:0)
CL(16:1(11Z)/18:0/18:0/18:1(9Z)) => 1-MLCL(0:0/16:0/16:0/16:0)
CL(16:1(11Z)/18:0/18:0/20:0) => 1-MLCL(0:0/18:0/18:0/20:0)
CL(16:1(11Z)/18:0/18:0/20:1(11Z)) => 1-MLCL(0:0/16:0/16:0/16:0)
CL(16:1(11Z)/18:0/18:0/20:1(13Z)) => 1-MLCL(0:0/16:0/16:0/16:0)
CL(16:1(11Z)/18:0/18:1(11Z)/18:1(11Z)) => 1-MLCL(0:0/16:0/16:0/16:0)
CL(16:1(11Z)/18:0/18:1(11Z)/18:1(9Z)) => 1-MLCL(0:0/16:0/16:0/16:0)
CL(16:1(11Z)/18:0/18:1(11Z)/20:0) => 1-MLCL(0:0/16:0/16:0/16:0)
CL(16:1(11Z)/18:0/18:1(11Z)/20:1(11Z)) => 1-MLCL(0:0/16:0/16:0/16:0)
CL(16:1(11Z)/18:0/18:1(11Z)/20:1(13Z)) => 1-MLCL(0:0/16:0/16:0/16:0)
CL(16:1(11Z)/18:0/18:1(9Z)/18:1(11Z)) => 1-MLCL(0:0/16:0/16:0/16:0)
CL(16:1(11Z)/18:0/18:1(9Z)/18:1(9Z)) => 1-MLCL(0:0/16:0/16:0/16:0)
CL(16:1(11Z)/18:0/18:1(9Z)/20:0) => 1-MLCL(0:0/16:0/16:0/16:0)
CL(16:1(11Z)/18:0/18:1(9Z)/20:1(11Z)) => 1-MLCL(0:0/16:0/16:0/16:0)
CL(16:1(11Z)/18:0/18:1(9Z)/20:1(13Z)) => 1-MLCL(0:0/16:0/16:0/16:0)
CL(16:1(11Z)/18:1(11Z)/16:1(11Z)/18:1(11Z)) => 1-MLCL(0:0/16:0/16:0/16:0)
CL(16:1(11Z)/18:1(11Z)/16:1(11Z)/18:1(9Z)) => 1-MLCL(0:0/16:0/16:0/16:0)
CL(16:1(11Z)/18:1(11Z)/16:1(9Z)/18:1(11Z)) => 1-MLCL(0:0/16:0/16:0/16:0)
CL(16:1(11Z)/18:1(11Z)/16:1(9Z)/18:1(9Z)) => 1-MLCL(0:0/16:0/16:0/16:0)
CL(16:1(11Z)/18:1(11Z)/18:1(11Z)/18:1(11Z)) => 1-MLCL(0:0/16:0/16:0/16:0)
CL(16:1(11Z)/18:1(11Z)/18:1(11Z)/18:1(9Z)) => 1-MLCL(0:0/16:0/16:0/16:0)
CL(16:1(11Z)/18:1(11Z)/18:1(11Z)/20:0) => 1-MLCL(0:0/16:0/16:0/16:0)
CL(16:1(11Z)/18:1(11Z)/18:1(11Z)/20:1(11Z)) => 1-MLCL(0:0/16:0/16:0/16:0)
CL(16:1(11Z)/18:1(11Z)/18:1(11Z)/20:1(13Z)) => 1-MLCL(0:0/16:0/16:0/16:0)
CL(16:1(11Z)/18:1(11Z)/18:1(9Z)/18:1(11Z)) => 1-MLCL(0:0/16:0/16:0/16:0)
CL(16:1(11Z)/18:1(11Z)/18:1(9Z)/18:1(9Z)) => 1-MLCL(0:0/16:0/16:0/16:0)
CL(16:1(11Z)/18:1(11Z)/18:1(9Z)/20:0) => 1-MLCL(0:0/16:0/16:0/16:0)
CL(16:1(11Z)/18:1(11Z)/18:1(9Z)/20:1(11Z)) => 1-MLCL(0:0/16:0/16:0/16:0)
CL(16:1(11Z)/18:1(11Z)/18:1(9Z)/20:1(13Z)) => 1-MLCL(0:0/16:0/16:0/16:0)
CL(16:1(11Z)/18:1(9Z)/16:1(11Z)/18:1(11Z)) => 1-MLCL(0:0/16:0/16:0/16:0)
CL(16:1(11Z)/18:1(9Z)/16:1(11Z)/18:1(9Z)) => 1-MLCL(0:0/16:0/16:0/16:0)
CL(16:1(11Z)/18:1(9Z)/16:1(9Z)/18:1(11Z)) => 1-MLCL(0:0/16:0/16:0/16:0)
CL(16:1(11Z)/18:1(9Z)/16:1(9Z)/18:1(9Z)) => 1-MLCL(0:0/16:0/16:0/16:0)
CL(16:1(11Z)/18:1(9Z)/18:1(11Z)/18:1(11Z)) => 1-MLCL(0:0/16:0/16:0/16:0)
CL(16:1(11Z)/18:1(9Z)/18:1(11Z)/18:1(9Z)) => 1-MLCL(0:0/16:0/16:0/16:0)
CL(16:1(11Z)/18:1(9Z)/18:1(11Z)/20:0) => 1-MLCL(0:0/16:0/16:0/16:0)
CL(16:1(11Z)/18:1(9Z)/18:1(11Z)/20:1(11Z)) => 1-MLCL(0:0/16:0/16:0/16:0)
CL(16:1(11Z)/18:1(9Z)/18:1(11Z)/20:1(13Z)) => 1-MLCL(0:0/16:0/16:0/16:0)
CL(16:1(11Z)/18:1(9Z)/18:1(9Z)/18:1(11Z)) => 1-MLCL(0:0/16:0/16:0/16:0)
CL(16:1(11Z)/18:1(9Z)/18:1(9Z)/18:1(9Z)) => 1-MLCL(0:0/16:0/16:0/16:0)
CL(16:1(11Z)/18:1(9Z)/18:1(9Z)/20:0) => 1-MLCL(0:0/16:0/16:0/16:0)
CL(16:1(11Z)/18:1(9Z)/18:1(9Z)/20:1(11Z)) => 1-MLCL(0:0/16:0/16:0/16:0)
CL(16:1(11Z)/18:1(9Z)/18:1(9Z)/20:1(13Z)) => 1-MLCL(0:0/16:0/16:0/16:0)
CL(16:1(11Z)/20:0/16:1(11Z)/20:0) => 1-MLCL(0:0/16:0/16:0/16:0)
CL(16:1(11Z)/20:0/16:1(9Z)/20:0) => 1-MLCL(0:0/16:0/16:0/16:0)
CL(16:1(11Z)/20:1(11Z)/16:1(11Z)/20:1(11Z)) => 1-MLCL(0:0/16:0/16:0/16:0)
CL(16:1(11Z)/20:1(11Z)/16:1(11Z)/20:1(13Z)) => 1-MLCL(0:0/16:0/16:0/16:0)
CL(16:1(11Z)/20:1(11Z)/16:1(9Z)/20:1(11Z)) => 1-MLCL(0:0/16:0/16:0/16:0)
CL(16:1(11Z)/20:1(11Z)/16:1(9Z)/20:1(13Z)) => 1-MLCL(0:0/16:0/16:0/16:0)
CL(16:1(11Z)/20:1(13Z)/16:1(11Z)/20:1(11Z)) => 1-MLCL(0:0/16:0/16:0/16:0)
CL(16:1(11Z)/20:1(13Z)/16:1(11Z)/20:1(13Z)) => 1-MLCL(0:0/16:0/16:0/16:0)
CL(16:1(11Z)/20:1(13Z)/16:1(9Z)/20:1(11Z)) => 1-MLCL(0:0/16:0/16:0/16:0)
CL(16:1(11Z)/20:1(13Z)/16:1(9Z)/20:1(13Z)) => 1-MLCL(0:0/16:0/16:0/16:0)
CL(16:1(9Z)/16:1(11Z)/16:1(11Z)/16:1(11Z)) => 1-MLCL(0:0/16:0/16:0/16:0)
CL(16:1(9Z)/16:1(11Z)/16:1(11Z)/16:1(9Z)) => 1-MLCL(0:0/16:0/16:0/16:0)
CL(16:1(9Z)/16:1(11Z)/16:1(11Z)/18:0) => 1-MLCL(0:0/16:0/16:0/16:0)
CL(16:1(9Z)/16:1(11Z)/16:1(11Z)/18:1(11Z)) => 1-MLCL(0:0/16:0/16:0/16:0)
CL(16:1(9Z)/16:1(11Z)/16:1(11Z)/18:1(9Z)) => 1-MLCL(0:0/16:0/16:0/16:0)
CL(16:1(9Z)/16:1(11Z)/16:1(11Z)/20:0) => 1-MLCL(0:0/16:0/16:0/16:0)
CL(16:1(9Z)/16:1(11Z)/16:1(11Z)/20:1(11Z)) => 1-MLCL(0:0/16:0/16:0/16:0)
CL(16:1(9Z)/16:1(11Z)/16:1(11Z)/20:1(13Z)) => 1-MLCL(0:0/16:0/16:0/16:0)
CL(16:1(9Z)/16:1(11Z)/16:1(11Z)/22:0) => 1-MLCL(0:0/16:0/16:0/16:0)
CL(16:1(9Z)/16:1(11Z)/16:1(11Z)/22:1(11Z)) => 1-MLCL(0:0/16:0/16:0/16:0)
CL(16:1(9Z)/16:1(11Z)/16:1(11Z)/22:1(9Z)) => 1-MLCL(0:0/16:0/16:0/16:0)
CL(16:1(9Z)/16:1(11Z)/16:1(11Z)/24:0) => 1-MLCL(0:0/16:0/16:0/16:0)
CL(16:1(9Z)/16:1(11Z)/16:1(11Z)/24:1(11Z)) => 1-MLCL(0:0/16:0/16:0/16:0)
CL(16:1(9Z)/16:1(11Z)/16:1(11Z)/24:1(9Z)) => 1-MLCL(0:0/16:0/16:0/16:0)
CL(16:1(9Z)/16:1(11Z)/16:1(9Z)/16:1(11Z)) => 1-MLCL(0:0/16:0/16:0/16:0)
CL(16:1(9Z)/16:1(11Z)/16:1(9Z)/16:1(9Z)) => 1-MLCL(0:0/16:0/16:0/16:0)
CL(16:1(9Z)/16:1(11Z)/16:1(9Z)/18:0) => 1-MLCL(0:0/16:0/16:0/16:0)
CL(16:1(9Z)/16:1(11Z)/16:1(9Z)/18:1(11Z)) => 1-MLCL(0:0/16:0/16:0/16:0)
CL(16:1(9Z)/16:1(11Z)/16:1(9Z)/18:1(9Z)) => 1-MLCL(0:0/16:0/16:0/16:0)
CL(16:1(9Z)/16:1(11Z)/16:1(9Z)/20:0) => 1-MLCL(0:0/16:0/16:0/16:0)
CL(16:1(9Z)/16:1(11Z)/16:1(9Z)/20:1(11Z)) => 1-MLCL(0:0/16:0/16:0/16:0)
CL(16:1(9Z)/16:1(11Z)/16:1(9Z)/20:1(13Z)) => 1-MLCL(0:0/16:0/16:0/16:0)
CL(16:1(9Z)/16:1(11Z)/16:1(9Z)/22:0) => 1-MLCL(0:0/16:0/16:0/16:0)
CL(16:1(9Z)/16:1(11Z)/16:1(9Z)/22:1(11Z)) => 1-MLCL(0:0/16:0/16:0/16:0)
CL(16:1(9Z)/16:1(11Z)/16:1(9Z)/22:1(9Z)) => 1-MLCL(0:0/16:0/16:0/16:0)
CL(16:1(9Z)/16:1(11Z)/16:1(9Z)/24:0) => 1-MLCL(0:0/16:0/16:0/16:0)
CL(16:1(9Z)/16:1(11Z)/16:1(9Z)/24:1(11Z)) => 1-MLCL(0:0/16:0/16:0/16:0)
CL(16:1(9Z)/16:1(11Z)/16:1(9Z)/24:1(9Z)) => 1-MLCL(0:0/16:0/16:0/16:0)
CL(16:1(9Z)/16:1(11Z)/18:0/18:1(11Z)) => 1-MLCL(0:0/16:0/16:0/16:0)
CL(16:1(9Z)/16:1(11Z)/18:0/18:1(9Z)) => 1-MLCL(0:0/16:0/16:0/16:0)
CL(16:1(9Z)/16:1(11Z)/18:0/20:0) => 1-MLCL(0:0/16:0/16:0/16:0)
CL(16:1(9Z)/16:1(11Z)/18:0/20:1(11Z)) => 1-MLCL(0:0/16:0/16:0/16:0)
CL(16:1(9Z)/16:1(11Z)/18:0/20:1(13Z)) => 1-MLCL(0:0/16:0/16:0/16:0)
CL(16:1(9Z)/16:1(11Z)/18:0/22:0) => 1-MLCL(0:0/16:0/16:0/16:0)
CL(16:1(9Z)/16:1(11Z)/18:0/22:1(11Z)) => 1-MLCL(0:0/16:0/16:0/16:0)
CL(16:1(9Z)/16:1(11Z)/18:0/22:1(9Z)) => 1-MLCL(0:0/16:0/16:0/16:0)
CL(16:1(9Z)/16:1(11Z)/18:1(11Z)/20:0) => 1-MLCL(0:0/16:0/16:0/16:0)
CL(16:1(9Z)/16:1(11Z)/18:1(11Z)/20:1(11Z)) => 1-MLCL(0:0/16:0/16:0/16:0)
CL(16:1(9Z)/16:1(11Z)/18:1(11Z)/20:1(13Z)) => 1-MLCL(0:0/16:0/16:0/16:0)
CL(16:1(9Z)/16:1(11Z)/18:1(11Z)/22:0) => 1-MLCL(0:0/16:0/16:0/16:0)
CL(16:1(9Z)/16:1(11Z)/18:1(11Z)/22:1(11Z)) => 1-MLCL(0:0/16:0/16:0/16:0)
CL(16:1(9Z)/16:1(11Z)/18:1(11Z)/22:1(9Z)) => 1-MLCL(0:0/16:0/16:0/16:0)
CL(16:1(9Z)/16:1(11Z)/18:1(9Z)/20:0) => 1-MLCL(0:0/16:0/16:0/16:0)
CL(16:1(9Z)/16:1(11Z)/18:1(9Z)/20:1(11Z)) => 1-MLCL(0:0/16:0/16:0/16:0)
CL(16:1(9Z)/16:1(11Z)/18:1(9Z)/20:1(13Z)) => 1-MLCL(0:0/16:0/16:0/16:0)
CL(16:1(9Z)/16:1(11Z)/18:1(9Z)/22:0) => 1-MLCL(0:0/16:0/16:0/16:0)
CL(16:1(9Z)/16:1(11Z)/18:1(9Z)/22:1(11Z)) => 1-MLCL(0:0/16:0/16:0/16:0)
CL(16:1(9Z)/16:1(11Z)/18:1(9Z)/22:1(9Z)) => 1-MLCL(0:0/16:0/16:0/16:0)
CL(16:1(9Z)/16:1(11Z)/20:0/20:1(11Z)) => 1-MLCL(0:0/16:0/16:0/16:0)
CL(16:1(9Z)/16:1(11Z)/20:0/20:1(13Z)) => 1-MLCL(0:0/16:0/16:0/16:0)
CL(16:1(9Z)/16:1(9Z)/16:1(11Z)/16:1(11Z)) => 1-MLCL(0:0/16:0/16:0/16:0)
CL(16:1(9Z)/16:1(9Z)/16:1(11Z)/16:1(9Z)) => 1-MLCL(0:0/16:0/16:0/16:0)
CL(16:1(9Z)/16:1(9Z)/16:1(11Z)/18:0) => 1-MLCL(0:0/16:0/16:0/16:0)
CL(16:1(9Z)/16:1(9Z)/16:1(11Z)/18:1(11Z)) => 1-MLCL(0:0/16:0/16:0/16:0)
CL(16:1(9Z)/16:1(9Z)/16:1(11Z)/18:1(9Z)) => 1-MLCL(0:0/16:0/16:0/16:0)
CL(16:1(9Z)/16:1(9Z)/16:1(11Z)/20:0) => 1-MLCL(0:0/16:0/16:0/16:0)

Pathways
Cardiolipin Biosynthesis (PW002431); Cardiolipin Biosynthesis CL(10:0/10:0/10:0/28:0) (PW003484); Cardiolipin Biosynthesis CL(10:0/10:0/10:0/30:0) (PW003501); Cardiolipin Biosynthesis CL(10:0/10:0/12:0/26:0) (PW003502); Cardiolipin Biosynthesis CL(10:0/10:0/12:0/28:0) (PW003503)

Metabolites
CL(10:0/10:0/10:0/28:0); CL(10:0/10:0/10:0/30:0); CL(10:0/10:0/12:0/26:0); CL(10:0/10:0/12:0/28:0); CL(10:0/10:0/12:0/28:1(11Z)); CL(10:0/10:0/12:0/28:1(9Z)); CL(10:0/10:0/12:0/30:0); CL(10:0/10:0/14:0/24:0); CL(10:0/10:0/14:0/26:0); CL(10:0/10:0/14:0/26:1(11Z)); CL(10:0/10:0/14:0/26:1(9Z)); CL(10:0/10:0/14:0/28:0); CL(10:0/10:0/14:0/28:1(11Z)); CL(10:0/10:0/14:0/28:1(9Z)); CL(10:0/10:0/14:0/30:0); CL(10:0/10:0/14:1(11Z)/26:0); CL(10:0/10:0/14:1(11Z)/26:1(11Z)); CL(10:0/10:0/14:1(11Z)/26:1(9Z)); CL(10:0/10:0/14:1(11Z)/28:0); CL(10:0/10:0/14:1(11Z)/28:1(11Z)); CL(10:0/10:0/14:1(11Z)/28:1(9Z)); CL(10:0/10:0/14:1(11Z)/30:0); CL(10:0/10:0/14:1(9Z)/26:0); CL(10:0/10:0/14:1(9Z)/26:1(11Z)); CL(10:0/10:0/14:1(9Z)/26:1(9Z)); CL(10:0/10:0/14:1(9Z)/28:0); CL(10:0/10:0/14:1(9Z)/28:1(11Z)); CL(10:0/10:0/14:1(9Z)/28:1(9Z)); CL(10:0/10:0/14:1(9Z)/30:0); CL(10:0/10:0/15:0/25:0); CL(10:0/10:0/15:0/25:1(11Z)); CL(10:0/10:0/15:0/25:1(9Z)); CL(10:0/10:0/15:0/27:0); CL(10:0/10:0/15:0/27:1(11Z)); CL(10:0/10:0/15:0/27:1(9Z)); CL(10:0/10:0/15:0/29:0); CL(10:0/10:0/15:1(11Z)/25:0); CL(10:0/10:0/15:1(11Z)/25:1(11Z)); CL(10:0/10:0/15:1(11Z)/25:1(9Z)); CL(10:0/10:0/15:1(11Z)/27:0); CL(10:0/10:0/15:1(11Z)/27:1(11Z)); CL(10:0/10:0/15:1(11Z)/27:1(9Z)); CL(10:0/10:0/15:1(11Z)/29:0); CL(10:0/10:0/15:1(9Z)/25:0); CL(10:0/10:0/15:1(9Z)/25:1(11Z)); CL(10:0/10:0/15:1(9Z)/25:1(9Z)); CL(10:0/10:0/15:1(9Z)/27:0); CL(10:0/10:0/15:1(9Z)/27:1(11Z)); CL(10:0/10:0/15:1(9Z)/27:1(9Z)); CL(10:0/10:0/15:1(9Z)/29:0); CL(10:0/10:0/16:0/22:0); CL(10:0/10:0/16:0/24:0); CL(10:0/10:0/16:0/24:1(11Z)); CL(10:0/10:0/16:0/24:1(9Z)); CL(10:0/10:0/16:0/26:0); CL(10:0/10:0/16:0/26:1(11Z)); CL(10:0/10:0/16:0/26:1(9Z)); CL(10:0/10:0/16:0/28:0); CL(10:0/10:0/16:0/28:1(11Z)); CL(10:0/10:0/16:0/28:1(9Z)); CL(10:0/10:0/16:0/30:0); CL(10:0/10:0/16:1(11Z)/24:0); CL(10:0/10:0/16:1(11Z)/24:1(11Z)); CL(10:0/10:0/16:1(11Z)/24:1(9Z)); CL(10:0/10:0/16:1(11Z)/26:0); CL(10:0/10:0/16:1(11Z)/26:1(11Z)); CL(10:0/10:0/16:1(11Z)/26:1(9Z)); CL(10:0/10:0/16:1(11Z)/28:0); CL(10:0/10:0/16:1(11Z)/28:1(11Z)); CL(10:0/10:0/16:1(11Z)/28:1(9Z)); CL(10:0/10:0/16:1(11Z)/30:0); CL(10:0/10:0/16:1(9Z)/24:0); CL(10:0/10:0/16:1(9Z)/24:1(11Z)); CL(10:0/10:0/16:1(9Z)/24:1(9Z)); CL(10:0/10:0/16:1(9Z)/26:0); CL(10:0/10:0/16:1(9Z)/26:1(11Z)); CL(10:0/10:0/16:1(9Z)/26:1(9Z)); CL(10:0/10:0/16:1(9Z)/28:0); CL(10:0/10:0/16:1(9Z)/28:1(11Z)); CL(10:0/10:0/16:1(9Z)/28:1(9Z)); CL(10:0/10:0/16:1(9Z)/30:0); CL(10:0/10:0/18:0/20:0); CL(10:0/10:0/18:0/22:0); CL(10:0/10:0/18:0/22:1(11Z)); CL(10:0/10:0/18:0/22:1(9Z)); CL(10:0/10:0/18:0/24:0); CL(10:0/10:0/18:0/24:1(11Z)); CL(10:0/10:0/18:0/24:1(9Z)); CL(10:0/10:0/18:0/26:0); CL(10:0/10:0/18:0/26:1(11Z)); CL(10:0/10:0/18:0/26:1(9Z)); CL(10:0/10:0/18:0/28:0); CL(10:0/10:0/18:0/28:1(11Z)); CL(10:0/10:0/18:0/28:1(9Z)); CL(10:0/10:0/18:0/30:0); CL(10:0/10:0/18:1(11Z)/22:0); CL(10:0/10:0/18:1(11Z)/22:1(11Z)); CL(10:0/10:0/18:1(11Z)/22:1(9Z)); CL(10:0/10:0/18:1(11Z)/24:0); CL(10:0/10:0/18:1(11Z)/24:1(11Z)); CL(10:0/10:0/18:1(11Z)/24:1(9Z)); CL(10:0/10:0/18:1(11Z)/26:0); CL(10:0/10:0/18:1(11Z)/26:1(11Z)); CL(10:0/10:0/18:1(11Z)/26:1(9Z)); CL(10:0/10:0/18:1(11Z)/28:0); CL(10:0/10:0/18:1(11Z)/28:1(11Z)); CL(10:0/10:0/18:1(11Z)/28:1(9Z)); CL(10:0/10:0/18:1(11Z)/30:0); CL(10:0/10:0/18:1(9Z)/22:0); CL(10:0/10:0/18:1(9Z)/22:1(11Z)); CL(10:0/10:0/18:1(9Z)/22:1(9Z)); CL(10:0/10:0/18:1(9Z)/24:0); CL(10:0/10:0/18:1(9Z)/24:1(11Z)); CL(10:0/10:0/18:1(9Z)/24:1(9Z)); CL(10:0/10:0/18:1(9Z)/26:0); CL(10:0/10:0/18:1(9Z)/26:1(11Z)); CL(10:0/10:0/18:1(9Z)/26:1(9Z)); CL(10:0/10:0/18:1(9Z)/28:0); CL(10:0/10:0/18:1(9Z)/28:1(11Z)); CL(10:0/10:0/18:1(9Z)/28:1(9Z)); CL(10:0/10:0/18:1(9Z)/30:0); CL(10:0/10:0/20:0/20:1(11Z)); CL(10:0/10:0/20:0/20:1(13Z)); CL(10:0/10:0/20:0/22:0); CL(10:0/10:0/20:0/22:1(11Z)); CL(10:0/10:0/20:0/22:1(9Z)); CL(10:0/10:0/20:0/24:0); CL(10:0/10:0/20:0/24:1(11Z)); CL(10:0/10:0/20:0/24:1(9Z)); CL(10:0/10:0/20:0/26:0); CL(10:0/10:0/20:0/26:1(11Z)); CL(10:0/10:0/20:0/26:1(9Z)); CL(10:0/10:0/20:0/28:0); CL(10:0/10:0/20:0/28:1(11Z)); CL(10:0/10:0/20:0/28:1(9Z)); CL(10:0/10:0/20:0/30:0); CL(10:0/10:0/20:1(11Z)/22:0); CL(10:0/10:0/20:1(11Z)/22:1(11Z)); CL(10:0/10:0/20:1(11Z)/22:1(9Z)); CL(10:0/10:0/20:1(11Z)/24:0); CL(10:0/10:0/20:1(11Z)/24:1(11Z)); CL(10:0/10:0/20:1(11Z)/24:1(9Z)); CL(10:0/10:0/20:1(11Z)/26:0); CL(10:0/10:0/20:1(11Z)/26:1(11Z)); CL(10:0/10:0/20:1(11Z)/26:1(9Z)); CL(10:0/10:0/20:1(11Z)/28:0); CL(10:0/10:0/20:1(11Z)/28:1(11Z)); CL(10:0/10:0/20:1(11Z)/28:1(9Z)); CL(10:0/10:0/20:1(11Z)/30:0); CL(10:0/10:0/20:1(13Z)/22:0); CL(10:0/10:0/20:1(13Z)/22:1(11Z)); CL(10:0/10:0/20:1(13Z)/22:1(9Z)); CL(10:0/10:0/20:1(13Z)/24:0); CL(10:0/10:0/20:1(13Z)/24:1(11Z)); CL(10:0/10:0/20:1(13Z)/24:1(9Z)); CL(10:0/10:0/20:1(13Z)/26:0); CL(10:0/10:0/20:1(13Z)/26:1(11Z)); CL(10:0/10:0/20:1(13Z)/26:1(9Z)); CL(10:0/10:0/20:1(13Z)/28:0); CL(10:0/10:0/20:1(13Z)/28:1(11Z)); CL(10:0/10:0/20:1(13Z)/28:1(9Z)); CL(10:0/10:0/20:1(13Z)/30:0); CL(10:0/10:0/22:0/22:1(11Z)); CL(10:0/10:0/22:0/22:1(9Z)); CL(10:0/10:0/22:0/24:0); CL(10:0/10:0/22:0/24:1(11Z)); CL(10:0/10:0/22:0/24:1(9Z)); CL(10:0/10:0/22:0/26:0); CL(10:0/10:0/22:0/26:1(11Z)); CL(10:0/10:0/22:0/26:1(9Z)); CL(10:0/10:0/22:0/28:0); CL(10:0/10:0/22:0/28:1(11Z)); CL(10:0/10:0/22:0/28:1(9Z)); CL(10:0/10:0/22:0/30:0); CL(10:0/10:0/22:1(11Z)/24:0); CL(10:0/10:0/22:1(11Z)/24:1(11Z)); CL(10:0/10:0/22:1(11Z)/24:1(9Z)); CL(10:0/10:0/22:1(11Z)/26:0); CL(10:0/10:0/22:1(11Z)/26:1(11Z)); CL(10:0/10:0/22:1(11Z)/26:1(9Z)); CL(10:0/10:0/22:1(11Z)/28:0); CL(10:0/10:0/22:1(11Z)/28:1(11Z)); CL(10:0/10:0/22:1(11Z)/28:1(9Z)); CL(10:0/10:0/22:1(11Z)/30:0); CL(10:0/10:0/22:1(9Z)/24:0); CL(10:0/10:0/22:1(9Z)/24:1(11Z)); CL(10:0/10:0/22:1(9Z)/24:1(9Z)); CL(10:0/10:0/22:1(9Z)/26:0); CL(10:0/10:0/22:1(9Z)/26:1(11Z)); CL(10:0/10:0/22:1(9Z)/26:1(9Z)); CL(10:0/10:0/22:1(9Z)/28:0); CL(10:0/10:0/22:1(9Z)/28:1(11Z)); CL(10:0/10:0/22:1(9Z)/28:1(9Z)); CL(10:0/10:0/22:1(9Z)/30:0); CL(10:0/10:0/23:1(11Z)/25:0); CL(10:0/10:0/23:1(11Z)/25:1(11Z)); CL(10:0/10:0/23:1(11Z)/25:1(9Z)); CL(10:0/10:0/23:1(11Z)/27:0); CL(10:0/10:0/23:1(11Z)/27:1(11Z)); CL(10:0/10:0/23:1(11Z)/27:1(9Z)); CL(10:0/10:0/23:1(11Z)/29:0); CL(10:0/10:0/23:1(9Z)/25:0); CL(10:0/10:0/23:1(9Z)/25:1(11Z)); CL(10:0/10:0/23:1(9Z)/25:1(9Z)); CL(10:0/10:0/23:1(9Z)/27:0); CL(10:0/10:0/23:1(9Z)/27:1(11Z)); CL(10:0/10:0/23:1(9Z)/27:1(9Z)); CL(10:0/10:0/23:1(9Z)/29:0); CL(10:0/10:0/24:0/26:0); CL(10:0/10:0/24:0/26:1(11Z)); CL(10:0/10:0/24:0/26:1(9Z)); CL(10:0/10:0/24:0/28:0); CL(10:0/10:0/24:0/28:1(11Z)); CL(10:0/10:0/24:0/28:1(9Z)); CL(10:0/10:0/24:1(11Z)/24:0); CL(10:0/10:0/24:1(11Z)/26:0); CL(10:0/10:0/24:1(11Z)/26:1(11Z)); CL(10:0/10:0/24:1(11Z)/26:1(9Z)); CL(10:0/10:0/24:1(11Z)/28:0); CL(10:0/10:0/24:1(11Z)/28:1(11Z)); CL(10:0/10:0/24:1(11Z)/28:1(9Z)); CL(10:0/10:0/24:1(9Z)/24:0); CL(10:0/10:0/24:1(9Z)/26:0); CL(10:0/10:0/24:1(9Z)/26:1(11Z)); CL(10:0/10:0/24:1(9Z)/26:1(9Z)); CL(10:0/10:0/24:1(9Z)/28:0); CL(10:0/10:0/24:1(9Z)/28:1(11Z)); CL(10:0/10:0/24:1(9Z)/28:1(9Z)); CL(10:0/10:0/25:0/25:1(11Z)); CL(10:0/10:0/25:0/25:1(9Z)); CL(10:0/10:0/25:0/27:0); CL(10:0/10:0/25:0/27:1(11Z)); CL(10:0/10:0/25:0/27:1(9Z)); CL(10:0/10:0/25:1(11Z)/27:0); CL(10:0/10:0/25:1(11Z)/27:1(11Z)); CL(10:0/10:0/25:1(11Z)/27:1(9Z)); CL(10:0/10:0/25:1(9Z)/27:0); CL(10:0/10:0/25:1(9Z)/27:1(11Z)); CL(10:0/10:0/25:1(9Z)/27:1(9Z)); CL(10:0/10:0/26:0/26:1(11Z)); CL(10:0/10:0/26:0/26:1(9Z)); CL(10:0/12:0/12:0/24:0); CL(10:0/12:0/12:0/26:0); CL(10:0/12:0/12:0/26:1(11Z)); CL(10:0/12:0/12:0/26:1(9Z)); CL(10:0/12:0/12:0/28:0); CL(10:0/12:0/12:0/28:1(11Z)); CL(10:0/12:0/12:0/28:1(9Z)); CL(10:0/12:0/12:0/30:0); CL(10:0/12:0/14:0/22:0); CL(10:0/12:0/14:0/24:0); CL(10:0/12:0/14:0/24:1(11Z)); CL(10:0/12:0/14:0/24:1(9Z)); CL(10:0/12:0/14:0/26:0); CL(10:0/12:0/14:0/26:1(11Z)); CL(10:0/12:0/14:0/26:1(9Z)); CL(10:0/12:0/14:0/28:0); CL(10:0/12:0/14:0/28:1(11Z)); CL(10:0/12:0/14:0/28:1(9Z)); CL(10:0/12:0/14:0/30:0); CL(10:0/12:0/14:1(11Z)/24:0); CL(10:0/12:0/14:1(11Z)/24:1(11Z)); CL(10:0/12:0/14:1(11Z)/24:1(9Z)); CL(10:0/12:0/14:1(11Z)/26:0); CL(10:0/12:0/14:1(11Z)/26:1(11Z)); CL(10:0/12:0/14:1(11Z)/26:1(9Z)); CL(10:0/12:0/14:1(11Z)/28:0); CL(10:0/12:0/14:1(11Z)/28:1(11Z)); CL(10:0/12:0/14:1(11Z)/28:1(9Z)); CL(10:0/12:0/14:1(11Z)/30:0); CL(10:0/12:0/14:1(9Z)/24:0); CL(10:0/12:0/14:1(9Z)/24:1(11Z)); CL(10:0/12:0/14:1(9Z)/24:1(9Z)); CL(10:0/12:0/14:1(9Z)/26:0); CL(10:0/12:0/14:1(9Z)/26:1(11Z)); CL(10:0/12:0/14:1(9Z)/26:1(9Z)); CL(10:0/12:0/14:1(9Z)/28:0); CL(10:0/12:0/14:1(9Z)/28:1(11Z)); CL(10:0/12:0/14:1(9Z)/28:1(9Z)); CL(10:0/12:0/14:1(9Z)/30:0); CL(10:0/12:0/15:0/23:1(11Z)); CL(10:0/12:0/15:0/23:1(9Z)); CL(10:0/12:0/15:0/25:0); CL(10:0/12:0/15:0/25:1(11Z)); CL(10:0/12:0/15:0/25:1(9Z)); CL(10:0/12:0/15:0/27:0); CL(10:0/12:0/15:0/27:1(11Z)); CL(10:0/12:0/15:0/27:1(9Z)); CL(10:0/12:0/15:0/29:0); CL(10:0/12:0/15:1(11Z)/23:1(11Z)); CL(10:0/12:0/15:1(11Z)/23:1(9Z)); CL(10:0/12:0/15:1(11Z)/25:0); CL(10:0/12:0/15:1(11Z)/25:1(11Z)); CL(10:0/12:0/15:1(11Z)/25:1(9Z)); CL(10:0/12:0/15:1(11Z)/27:0); CL(10:0/12:0/15:1(11Z)/27:1(11Z)); CL(10:0/12:0/15:1(11Z)/27:1(9Z)); CL(10:0/12:0/15:1(11Z)/29:0); CL(10:0/12:0/15:1(9Z)/23:1(11Z)); CL(10:0/12:0/15:1(9Z)/23:1(9Z)); CL(10:0/12:0/15:1(9Z)/25:0); CL(10:0/12:0/15:1(9Z)/25:1(11Z)); CL(10:0/12:0/15:1(9Z)/25:1(9Z)); CL(10:0/12:0/15:1(9Z)/27:0); CL(10:0/12:0/15:1(9Z)/27:1(11Z)); CL(10:0/12:0/15:1(9Z)/27:1(9Z)); CL(10:0/12:0/15:1(9Z)/29:0); CL(10:0/12:0/16:0/20:0); CL(10:0/12:0/16:0/22:0); CL(10:0/12:0/16:0/22:1(11Z)); CL(10:0/12:0/16:0/22:1(9Z)); CL(10:0/12:0/16:0/24:0); CL(10:0/12:0/16:0/24:1(11Z)); CL(10:0/12:0/16:0/24:1(9Z)); CL(10:0/12:0/16:0/26:0); CL(10:0/12:0/16:0/26:1(11Z)); CL(10:0/12:0/16:0/26:1(9Z)); CL(10:0/12:0/16:0/28:0); CL(10:0/12:0/16:0/28:1(11Z)); CL(10:0/12:0/16:0/28:1(9Z)); CL(10:0/12:0/16:0/30:0); CL(10:0/12:0/16:1(11Z)/22:0); CL(10:0/12:0/16:1(11Z)/22:1(11Z)); CL(10:0/12:0/16:1(11Z)/22:1(9Z)); CL(10:0/12:0/16:1(11Z)/24:0); CL(10:0/12:0/16:1(11Z)/24:1(11Z)); CL(10:0/12:0/16:1(11Z)/24:1(9Z)); CL(10:0/12:0/16:1(11Z)/26:0); CL(10:0/12:0/16:1(11Z)/26:1(11Z)); CL(10:0/12:0/16:1(11Z)/26:1(9Z)); CL(10:0/12:0/16:1(11Z)/28:0); CL(10:0/12:0/16:1(11Z)/28:1(11Z)); CL(10:0/12:0/16:1(11Z)/28:1(9Z)); CL(10:0/12:0/16:1(11Z)/30:0); CL(10:0/12:0/16:1(9Z)/22:0); CL(10:0/12:0/16:1(9Z)/22:1(11Z)); CL(10:0/12:0/16:1(9Z)/22:1(9Z)); CL(10:0/12:0/16:1(9Z)/24:0); CL(10:0/12:0/16:1(9Z)/24:1(11Z)); CL(10:0/12:0/16:1(9Z)/24:1(9Z)); CL(10:0/12:0/16:1(9Z)/26:0); CL(10:0/12:0/16:1(9Z)/26:1(11Z)); CL(10:0/12:0/16:1(9Z)/26:1(9Z)); CL(10:0/12:0/16:1(9Z)/28:0); CL(10:0/12:0/16:1(9Z)/28:1(11Z)); CL(10:0/12:0/16:1(9Z)/28:1(9Z)); CL(10:0/12:0/16:1(9Z)/30:0); CL(10:0/12:0/18:0/18:0); CL(10:0/12:0/18:0/20:0); CL(10:0/12:0/18:0/20:1(11Z)); CL(10:0/12:0/18:0/20:1(13Z)); CL(10:0/12:0/18:0/22:0); CL(10:0/12:0/18:0/22:1(11Z)); CL(10:0/12:0/18:0/22:1(9Z)); CL(10:0/12:0/18:0/24:0); CL(10:0/12:0/18:0/24:1(11Z)); CL(10:0/12:0/18:0/24:1(9Z)); CL(10:0/12:0/18:0/26:0); CL(10:0/12:0/18:0/26:1(11Z)); CL(10:0/12:0/18:0/26:1(9Z)); CL(10:0/12:0/18:0/28:0); CL(10:0/12:0/18:0/28:1(11Z)); CL(10:0/12:0/18:0/28:1(9Z)); CL(10:0/12:0/18:0/30:0); CL(10:0/12:0/18:1(11Z)/20:0); CL(10:0/12:0/18:1(11Z)/20:1(11Z)); CL(10:0/12:0/18:1(11Z)/20:1(13Z)); CL(10:0/12:0/18:1(11Z)/22:0); CL(10:0/12:0/18:1(11Z)/22:1(11Z)); CL(10:0/12:0/18:1(11Z)/22:1(9Z)); CL(10:0/12:0/18:1(11Z)/24:0); CL(10:0/12:0/18:1(11Z)/24:1(11Z)); CL(10:0/12:0/18:1(11Z)/24:1(9Z)); CL(10:0/12:0/18:1(11Z)/26:0); CL(10:0/12:0/18:1(11Z)/26:1(11Z)); CL(10:0/12:0/18:1(11Z)/26:1(9Z)); CL(10:0/12:0/18:1(11Z)/28:0); CL(10:0/12:0/18:1(11Z)/28:1(11Z)); CL(10:0/12:0/18:1(11Z)/28:1(9Z)); CL(10:0/12:0/18:1(11Z)/30:0); CL(10:0/12:0/18:1(9Z)/20:0); CL(10:0/12:0/18:1(9Z)/20:1(11Z)); CL(10:0/12:0/18:1(9Z)/20:1(13Z)); CL(10:0/12:0/18:1(9Z)/22:0); CL(10:0/12:0/18:1(9Z)/22:1(11Z)); CL(10:0/12:0/18:1(9Z)/22:1(9Z)); CL(10:0/12:0/18:1(9Z)/24:0); CL(10:0/12:0/18:1(9Z)/24:1(11Z)); CL(10:0/12:0/18:1(9Z)/24:1(9Z)); CL(10:0/12:0/18:1(9Z)/26:0); CL(10:0/12:0/18:1(9Z)/26:1(11Z)); CL(10:0/12:0/18:1(9Z)/26:1(9Z)); CL(10:0/12:0/18:1(9Z)/28:0); CL(10:0/12:0/18:1(9Z)/28:1(11Z)); CL(10:0/12:0/18:1(9Z)/28:1(9Z)); CL(10:0/12:0/18:1(9Z)/30:0); CL(10:0/12:0/20:0/20:0); CL(10:0/12:0/20:0/20:1(11Z)); CL(10:0/12:0/20:0/20:1(13Z)); CL(10:0/12:0/20:0/22:0)